RCOR1: pathway-derived functional interactions
Reactome functional interaction network. Organism: Homo sapiens.

RCOR1 is functionally linked, without direction, to [same complex, same reaction, shared input] HDAC1, HDAC2, HMG20B, KDM1A, PHF21A.
RCOR1 is functionally linked, without direction, to [same complex, same reaction] REST.
RCOR1 is functionally linked, without direction, to [same reaction] ARID4A, ARID4B, BRMS1, CHD3, CHD4, MBD3, MTA1, MTA2, MTA3, RBBP4, RBBP7, SAP18, SAP30, SAP30L, SUDS3.